Reaction class: C1b-C2b:*-*:C1b+C1d-C1b+C2c; C1d-C2c:O1a-*:C1a+C1a+C1b-C1a+C1a+C2b
KEGG reaction class RC00966 (atom-type changes at the reaction centre, the different atoms and the matched atoms)

Substrate-product pairs:
- Kievitone / Kievitone hydrate
- Phaseollidin hydrate / Phaseollidin
- all-trans-Neurosporene / Chloroxanthin
- Lycopene / 1-Hydroxy-1,2-dihydrolycopene
- gamma-Carotene / 1'-Hydroxy-gamma-carotene
- Anhydrorhodovibrin / Rhodovibrin
- 3,4-Dihydroanhydrorhodovibrin / 3',4'-Dihydrorhodovibrin
- Spheroidene / Hydroxyspheroidene
- Spheroidenone / Hydroxyspheroidenone
- Chlorobactene / Hydroxychlorobactene
- 1-Hydroxy-1,2-dihydrolycopene / 1,1'-Dihydroxylycopene
- Bisanhydrobacterioruberin / Monoanhydrobacterioruberin
- Monoanhydrobacterioruberin / Bacterioruberin

Reactions:
- Kievitone hydrate <=> Kievitone + H2O (R03622)
- Phaseollidin hydrate <=> Phaseollidin + H2O (R04728)
- gamma-Carotene + H2O <=> 1'-Hydroxy-gamma-carotene (R07516)
- Lycopene + H2O <=> 1-Hydroxy-1,2-dihydrolycopene (R07519)
- Anhydrorhodovibrin + H2O <=> Rhodovibrin (R07522)
- 3,4-Dihydroanhydrorhodovibrin + H2O <=> 3',4'-Dihydrorhodovibrin (R07528)
- all-trans-Neurosporene + H2O <=> Chloroxanthin (R07532)
- Spheroidene + H2O <=> Hydroxyspheroidene (R07536)
- Spheroidenone + H2O <=> Hydroxyspheroidenone (R07539)
- Chlorobactene + H2O <=> Hydroxychlorobactene (R07543)
- 1,1'-Dihydroxylycopene <=> 1-Hydroxy-1,2-dihydrolycopene + H2O (R09790)
- Bacterioruberin <=> Monoanhydrobacterioruberin + H2O (R12711)
- Monoanhydrobacterioruberin <=> Bisanhydrobacterioruberin + H2O (R12712)

Pathways:
- Carotenoid biosynthesis (rn00906)
- Metabolic pathways (rn01100)
- Biosynthesis of secondary metabolites (rn01110)

Orthologs:
- bisanhydrobacterioruberin hydratase [EC:4.2.1.161] (K08977)
- carotenoid 1,2-hydratase [EC:4.2.1.131] (K09844)
